geranylgeranyl-diphosphate diphosphate-lyase [(R)-axinyssene-forming]
KEGG reaction R13102

## Equation
Geranylgeranyl diphosphate <=> (R)-Axinyssene + Diphosphate

## Compounds
- Diphosphate (C00013, H4P2O7)
- Geranylgeranyl diphosphate (C00353, C20H36O7P2)
- (R)-Axinyssene (C22615)

## Enzymes
- (R)-axinyssene synthase (EC 4.2.3.209)

## Cross-references
- RHEA: 75182
